Organism: Bos taurus
Type: enzyme
EC: 2.5.1.6
General function: Coenzyme transport and metabolism
Specific function: Catalyzes the formation of S-adenosylmethionine from methionine and ATP. The reaction comprises two steps that are both catalyzed by the same enzyme: formation of S-adenosylmethionine (AdoMet) and triphosphate, and subsequent hydrolysis of the triphosphate.

Associated metabolites:
Pyrophosphate; Magnesium; Potassium; Cobalt; L-Methionine; S-Adenosylmethionine

Pathways:
Amino-acid biosynthesis; Betaine Metabolism (SMP0087182); Methionine Metabolism (SMP0087249); S-adenosyl-L-methionine biosynthesis; S-adenosyl-L-methionine from L-methionine: step 1/1; Selenoamino Acid Metabolism (SMP0087161); Spermidine and Spermine Biosynthesis (SMP0087213)

Protein: S-adenosylmethionine synthetase isoform type-1 (gene MAT1A, UniProt Q2KJC6, BMDBP00403)